Organism: Mus musculus
Source: miRTarBase
Content: experimentally tested microRNA to target interactions; genes are those of the organism named

Weak evidence from HITS-CLIP聽, PMID 24038734 (1):
Anxa4

microRNA: hsa-miR-7161-5p
